enviPath rule 2,4,6-Trinitrophenol derivative > 2,4-Dinitrocyclohexanone derivative: [#8-:7]-[c:1]1[c:6]([c:5][c:4]([c:3][c:2]1-[#7+:11](-[#8-:16])=[O:15])-[#7+:12](-[#8-:13])=[O:14])-[#7+](-[#8-])=O>>[#8-:13]-[#7+:12](=[O:14])-[#6:4]-1-[#6:5]-[#6:6]-[#6:1](=[O:7])-[#6:2](-[#6:3]-1)-[#7+:11](-[#8-:16])=[O:15]

[#8-:7]-[c:1]1[c:6]([c:5][c:4]([c:3][c:2]1-[#7+:11](-[#8-:16])=[O:15])-[#7+:12](-[#8-:13])=[O:14])-[#7+](-[#8-])=O
[#8-:13]-[#7+:12](=[O:14])-[#6:4]-1-[#6:5]-[#6:6]-[#6:1](=[O:7])-[#6:2](-[#6:3]-1)-[#7+:11](-[#8-:16])=[O:15]